Enzyme class EC 1.2.98.-: Oxidoreductases > Acting on the aldehyde or oxo group of donors > With other, known, acceptors

Members:

- EC 1.2.98.1: formaldehyde dismutase. 2 formaldehyde + H2O = methanol + formate + H(+)
